iLF82_1304: Extracellular exchange
Organism: Escherichia coli LF82
384 reactions.

Boundary reactions, extracellular space, leaves the system: Cyanate; D-Cysteine; L-Cysteine; Cytidine; Deoxyadenosine; DAMP; Decanoate (n-C10:0); DCMP; Deoxycytidine; Dodecanoate (n-C12:0); DGMP; Deoxyguanosine; Dihydroxyacetone; DIMP C10H12N4O7P; Deoxyinosine; Dimethyl sulfide; Dimethyl sulfoxide; 2',3'-Cyclic UMP; 2,3-diaminopropionate; Dopamine; Meso-2,6-Diaminoheptanedioate; 2-Dehydro-3-deoxy-D-gluconate; (R)-Propane-1,2-diol; 3,4-Dihydroxyphenylacetaldehyde; 3 AMP; Doxorubicin; 3 CMP; Guanosine 3 phosphate; 3-hydroxycinnamic acid; 3-Hydroxypropanoate; 3-(3-hydroxy-phenyl)propionate; 3 UMP; (S)-Propane-1,2-diol; 1,4-alpha-D-glucan; 1,5-Diaminopentane; 2',3'-Cyclic AMP; 2',3'-Cyclic CMP; 2',3'-Cyclic GMP; DTMP; Glycolate; DUMP; GMP; Guanosine; Deoxyuridine; Oxidized glutathione; (enterobacterial common antigen)x4 core oligosaccharide lipid A; Reduced glutathione; GTP; Guanine; 4-Aminobutanoate; 4-Hydroxyphenylacetaldehyde; Phosphoethanolamine KDO(2)-lipid (A); 5-Dehydro-D-gluconate; 5-Methylthio-D-ribose; Hydrogen; L-alanine-D-glutamate; L-alanine-D-glutamate-meso-2,6-diaminoheptanedioate; Enterochelin; L-alanine-D-glutamate-meso-2,6-diaminoheptanedioate-D-alanine; L-alanine-L-glutamate; Hydrogen peroxide; Hydrogen sulfide; Hepta-acylated core oligosaccharide lipid A (E. coli); Hepta-acylated KDO(2)-lipid (A); Hexadecanoate (n-C16:0); Acetate; Acetoacetate; Acetaldehyde; N-Acetyl-D-galactosamine; Hexadecenoate (n-C16:1); Mercury charged 2; Ethanolamine; L-Histidine; L-Homoserine; Hexanoate (n-C6:0); N-Acetyl-D-galactosamine 1-phosphate; N-Acetyl-D-glucosamine; N-Acetyl-D-glucosamine 1-phosphate; Hypoxanthine; Ethanesulfonate; N-Acetyl-D-mannosamine; N-Acetylmuramate; N-Acetylneuraminate; Ethanol; 4-Amino-4-deoxy-L-arabinose modified core oligosaccharide lipid A; O-Acetyl-L-serine; D-Fructose 6-phosphate; Adenine; L-Idonate; Adenosine; Formaldehyde; Adenosylcobalamin; Silver; L-Isoleucine; IMP; Indole; Myo-Inositol; Inosine; Isethionic acid; KDO(2)-lipid IV(A); Agmatine; 2-Oxoglutarate; Beta-Alanine; D-Alanine; L-Alanine; D-Alanyl-D-alanine; D-Allose; D-Lactate; L-Lactate; Allantoin; AMP; Lactose; L-Leucine; KDO(2)-lipid (A); N-Acetyl-D-glucosamine(anhydrous)N-Acetylmuramic acid; L-Arabinose; Cold adapted KDO(2)-lipid (A); Lipoate; Arbutin; Fe(III)dicitrate; Aerobactin minus Fe3; Aerobactin; L-Lysine; L-Lyxose; D-Malate; L-Malate; Maltose; Maltohexaose; L-Arginine; L-Ascorbate; L-Asparagine; Maltopentaose; Arsenite; L-Aspartate; Biotin; Butyrate (n-C4:0); Maltotriose; Maltotetraose; D-Mannose; D-Mannose 6-phosphate; 2(alpha-D-Mannosyl)-D-glycerate; Melibiose; Methanol; Butanesulfonate; Ferric 2,3-dihydroxybenzoylserine; Cobinamide; Cadmium; D-Methionine; L-Methionine; L-methionine-R-sulfoxide.
Boundary reactions, extracellular space, leaves the system: Cys Gly; L-Methionine Sulfoxide; Choline; Fe(III)hydroxamate; N,N'-diacetylchitobiose; Minocycline; Myo-Inositol hexakisphosphate; Citrate; S-Methyl-L-methionine; Fe(III)hydoxamate, unloaded; D-Mannitol; Chloramphenicol; CMP; Methanesulfonate; Nitrous oxide; Nicotinate; Core oligosaccharide lipid A; Core oligosaccharide lipid A diphosphate; Coprogen; Coprogen unloaded (no Fe(III)); NMN; L-Carnitine; Ferrichrome; D-Carnitine; Cytosine; Nitric oxide; Nitrite; Nitrate; Novobiocin; Cu+; (O16 antigen)x4 core oligosaccharide lipid A; Hydrogen cyanide; Ferrichrome minus Fe(III); Superoxide anion; Fe-enterobactin; Octadecanoate (n-C18:0); Octadecenoate (n-C18:1); Phenylacetaldehyde; Generic ferrioxamine-Fe-III; Phenethylamine; L-Phenylalanine; Octanoate (n-C8:0); Ornithine; Orotate; Ferroxamine minus Fe(3); Protoheme; (R)-Pantothenate; Propionate (n-C3:0); Propanal; Phenylpropanoate; Phosphonate; L-Proline; Formate; L-Prolinylglycine; Psicoselysine; O-Phospho-L-serine; Putrescine; D-Fructose; Pyridoxamine; Pyridoxal; Pyridoxine; Pyruvate; Fructoselysine; Quinate; Alpha-D-Ribose 5-phosphate; Rifampin; D-Ribose; L-Rhamnose; D-Sorbitol; D-Serine; D-Fructuronate; L-Serine; Shikimate; Sulfur dioxide; L-Fucose; Sulfite; Spermidine; Fumarate; Succinate; Sucrose; Sulfoacetate; D-tartrate; L-tartrate; Taurine; Thiocyanate; Thiamin; Fusidic acid; L-Threonine; L-Threonine O-3-phosphate; Thymine; Thymidine; Trimethylamine; D-Glucose 1-phosphate; Trimethylamine N-oxide; Trehalose; L-Tryptophan; Sn-Glycero-3-phosphocholine; Thiosulfate; Tetradecanoate (n-C14:0); Tetradecenoate (n-C14:1); Tetracycline; Tyramine; L-Tyrosine; Phosphotyrosine; Sn-Glycero-3-phosphoethanolamine; UDP-N-acetyl-D-glucosamine; UDP-N-acetyl-D-galactosamine; UDPglucose; Glycerophosphoglycerol; UDPgalactose; UDP-D-glucuronate; UMP; Uracil; Urea; Uridine; Sn-Glycero-3-phospho-1-inositol; L-Valine; Xanthine; Xanthosine 5'-phosphate; Xanthosine; D-Xylose; L-Xylulose; Glycerophosphoserine; D-Glucose 6-phosphate; D-Galactose; Beta D-Galactose; Alpha-D-Galactose 1-phosphate; D-Galactarate; D-Galactonate; L-Galactonate; Galactitol; D-Galacturonate; D-Glucosamine; D-Glucosamine 6-phosphate; Gamma-butyrobetaine; GDP; D-Gluconate; D-Glucarate; D-Glucuronate; D-Glucuronate 1-phosphate; L-Glutamine; L-Glutamate; Glycine; D-Glyceraldehyde; Glycine betaine; Glycerol; (R)-Glycerate; Glycerol 2-phosphate; Glycerol 3-phosphate; Salmochelin-SX.
Boundary reactions, extracellular space, leaves the system: 2-Aminoethylphosphonate; Cellobiose; Benzoate; 1,3-Propanediol; Membrane LPS mixture; 4-Hydroxyphenylacetate; 4-Aminobenzoate; Cis-Aconitate; Ferrioxamine-B; Tricarballylate; Trithionate; 4-Hydroxy-L-threonine; Ferrioxamine-E-fe; Ferrioxamine-E; Phosphoenolpyruvate; 2-3-dihydroxybenzoylserine trimer; Tetrathionate; Salmochelin-S4; D-Tagatose; Isocitrate; O-antigen-x20-core-oligosaccharide-lipid-A; Oxaloacetate; Salmochelin-S2-Fe-III; L Cystine; Salmochelin-S2; 2-3-dihydroxybenzoylserine trimer-Fe-III; Deoxyribose; Ferrioxamine-B-fe; Salmochelin-S4-Fe-III; D-Glycerate 2-phosphate; N Ribosylnicotinamide; Aminoimidazole-riboside; 1-deoxy-D-xylulose; 3-Phospho-D-glycerate; D-Arabitol; Formamide; D Arabinose; Undecaprenyl diphosphate galactose-rhamnose-mannose-abequose; Ferrioxamine-G-fe; Undecaprenyl diphosphate galactose-rhamnose-mannose-abequose-acetyl; L-gulonate; Residual-atoms-of-reaction-DMBZIDSYN; Ferrioxamine-G; Diacetyl C4H6O2; Iron; KO-KDO-LIPID A; R R 2 3 Butanediol C4H10O2; Ribitol; 3 Hydroxyphenylacetic acid; O6 antigen x4 core oligosaccharide lipid A; 3 Nitrotyramine; 6 Aminopenicillanic acid; 4 Hydroxyphenylacetic acid; Penicillin G; Phenylacetic acid; Salicin; D Galactosamine; Raffinose.
Boundary reactions, extracellular space, both ways: H+; H2O; Fe2+; Potassium; Iron (Fe3+); Calcium; Cob(I)alamin; Magnesium; Chloride; Manganese; CO2; Molybdate; Sodium; Ammonium; Co2+; Nickel; Copper; O2; Phosphate; Selenate; Selenite; Sulfate; Tungstate; Zinc; D-Glucose.
Boundary reactions, extracellular space, closed by default: Chitobiose.